MNXR186717: reaction in the MetaNetX namespace

Reaction: a dihydroceramide 1-phosphate (MNXM20960) + ADP (MNXM40333) = ATP (MNXM3) + CPD3DJ-82 (MNXM507086)
Not balanced or not checked.
Compounds:
- a dihydroceramide 1-phosphate (MNXM20960; metacycM:Plant-Ceramide-Phosphate), C19H37NO6P*, charge -2, SMILES [*]C(=O)N[C@@H](COP(=O)([O-])[O-])[C@H](O)CCCCCCCCCCCCCCC
- ADP (MNXM40333; chebi:456216), C10H12N5O10P2, charge -3, SMILES NC1=NC=NC2=C1N=CN2[C@@H]1O[C@H](COP(=O)([O-])OP(=O)([O-])[O-])[C@@H](O)[C@H]1O
- ATP (MNXM3; chebi:30616), C10H12N5O13P3, charge -4, SMILES NC1=NC=NC2=C1N=CN2[C@@H]1O[C@H](COP(=O)([O-])OP(=O)([O-])OP(=O)([O-])[O-])[C@@H](O)[C@H]1O
- CPD3DJ-82 (MNXM507086; seedM:cpd26597), C19H38NO3*, charge 0, SMILES [*]C(=O)N[C@@H](CO)[C@H](O)CCCCCCCCCCCCCCC

The same reaction in each source database:
- ModelSEED rxn46159: ATP + CPD3DJ-82 = ADP + H+ + Plant-Ceramide-Phosphate
